# Solute carrier family 41 member 1 (gene SLC41A1, UniProt Q8IVJ1, HMDBP08809, locus 1q32.1)

Organism: Homo sapiens
Location: Cell membrane; Multi-pass membrane protein
General function: Involved in cation transmembrane transporter activity
Specific function: Acts as a magnesium transporter that is responsive to magnesium balance
Domains: MgtE (PF01769)

## Associated metabolites
Magnesium

## Gene Ontology
Function: transporter activity; transmembrane transporter activity; substrate-specific transmembrane transporter activity; ion transmembrane transporter activity; cation transmembrane transporter activity
Process: transport; cation transport; ion transport; establishment of localization

## References
PMID 17974005, PMID 12810078, PMID 15713785